MNXR119721: reaction in the MetaNetX namespace

Reaction: S-adenosyl-L-homocysteine + L-leucyl-arginomycin + H(+) = S-adenosyl-L-methionine + L-leucyl-demethylarginomycin
Mass and charge balanced.
Compounds:
- S-adenosyl-L-homocysteine (MNXM1102167; chebi:57856), C14H20N6O5S, charge 0, SMILES NC1=NC=NC2=C1N=CN2[C@@H]1O[C@H](CSCC[C@H]([NH3+])C(=O)[O-])[C@@H](O)[C@H]1O
- L-leucyl-arginomycin (MNXM148312; metacycM:CPD-17164), C24H40N9O6, charge 1, SMILES CC(C)C[C@H]([NH3+])C(=O)N[C@H](C(=O)N[C@H]1C=C[C@H](N2C=CC(N)=NC2=O)O[C@@H]1C(=O)[O-])C(C)CCN(C)C(N)=[NH2+]
- H(+) (MNXM1; mnx:PROTON), H, charge 1, SMILES [H+]
- S-adenosyl-L-methionine (MNXM1363767; chebi:59789), C15H23N6O5S, charge 1, SMILES C[S+](CC[C@H]([NH3+])C(=O)[O-])C[C@H]1O[C@@H](N2C=NC3=C2N=CN=C3N)[C@H](O)[C@@H]1O
- L-leucyl-demethylarginomycin (MNXM148315; metacycM:CPD-17165), C23H38N9O6, charge 1, SMILES CC(C)C[C@H]([NH3+])C(=O)N[C@H](C(=O)N[C@H]1C=C[C@H](N2C=CC(N)=NC2=O)O[C@@H]1C(=O)[O-])C(C)CCNC(N)=[NH2+]
EC numbers: 2.1.1

The same reaction in each source database:
- MetaCyc RXN-15933: S-adenosyl-L-methionine + L-leucyl-demethylarginomycin => L-leucyl-arginomycin + S-adenosyl-L-homocysteine + H+
- ModelSEED rxn43671: S-Adenosyl-L-methionine + L-leucyl-demethylarginomycin = S-Adenosyl-homocysteine + H+ + L-leucyl-arginomycin
